MNXR112104: glyceraldehyde ferredoxin oxidoreductase

Reaction: (R)-glycerate + a reduced ferredoxin [iron-sulfur] cluster = an oxidized ferredoxin [iron-sulfur] cluster + D-glyceraldehyde + H2O
Not balanced or not checked.
EC numbers: 1.2.7.5 (aldehyde ferredoxin oxidoreductase)

The same reaction in each source database:
- KEGG R08571 (glyceraldehyde ferredoxin oxidoreductase): D-Glyceraldehyde + H2O + Oxidized ferredoxin <=> D-Glycerate + H+ + Reduced ferredoxin
- ModelSEED rxn14108 (glyceraldehyde ferredoxin oxidoreductase; R08571): H2O + D-Glyceraldehyde + Oxidizedferredoxin = 3 H+ + Glycerate + Reducedferredoxin
